A KEGG module

Reaction steps
1) D-Ribulose 5-phosphate => D-Arabinose 5-phosphate. D-Arabinose 5-phosphate <=> D-Ribulose 5-phosphate (R01530, EC 5.3.1.13); catalysed by arabinose-5-phosphate isomerase (kdsD, kpsF, K06041). Genes: Arabidopsis SETH3; E. coli kdsD.
2) D-Arabinose 5-phosphate => 3-Deoxy-D-manno-octulosonate 8-phosphate. 3-Deoxy-D-manno-octulosonate 8-phosphate + Orthophosphate <=> Phosphoenolpyruvate + D-Arabinose 5-phosphate + H2O (R03254, EC 2.5.1.55); catalysed by 2-dehydro-3-deoxyphosphooctonate aldolase (KDO 8-P synthase) (kdsA, K01627). Genes: Arabidopsis ATKDSA2, AtkdsA1; E. coli kdsA.
3) 3-Deoxy-D-manno-octulosonate 8-phosphate => 3-Deoxy-D-manno-octulosonate. 3-Deoxy-D-manno-octulosonate 8-phosphate + H2O <=> 3-Deoxy-D-manno-octulosonate + Orthophosphate (R03350, EC 3.1.3.45); catalysed by 3-deoxy-D-manno-octulosonate 8-phosphate phosphatase (KDO 8-P phosphatase) (kdsC, K03270). Genes: E. coli kdsC.
4) 3-Deoxy-D-manno-octulosonate => CMP-3-deoxy-D-manno-octulosonate. CTP + 3-Deoxy-D-manno-octulosonate <=> Diphosphate + CMP-3-deoxy-D-manno-octulosonate (R03351, EC 2.7.7.38); catalysed by 3-deoxy-manno-octulosonate cytidylyltransferase (CMP-KDO synthetase) (kdsB, K00979). Genes: Arabidopsis CKS; E. coli kdsB.

Required orthologs, block by block
1) arabinose-5-phosphate isomerase (kdsD, kpsF, K06041)
2) 2-dehydro-3-deoxyphosphooctonate aldolase (KDO 8-P synthase) (kdsA, K01627)
3) 3-deoxy-D-manno-octulosonate 8-phosphate phosphatase (KDO 8-P phosphatase) (kdsC, K03270)
4) 3-deoxy-manno-octulosonate cytidylyltransferase (CMP-KDO synthetase) (kdsB, K00979)

Logical definition
K06041 K01627 K03270 K00979

Organisms with the complete set
* 3894 genomes: Bacteria 3892, Archaea 2
* Including Escherichia coli K-12 MG1655

This module is CMP-KDO biosynthesis, ribulose-5P => CMP-KDO.
KEGG module M00063
Class: Pathway modules > Glycan metabolism > Nucleotide sugar biosynthesis

Pathways
* O-Antigen nucleotide sugar biosynthesis (map00541)
* Metabolic pathways (map01100)
* Biosynthesis of nucleotide sugars (map01250)

Reaction modules
* RM042  Nucleotide sugar biosynthesis, type 4

References
* Lodowska J et al. The sugar 3-deoxy-d-manno-oct-2-ulosonic acid (Kdo) as a characteristic component of bacterial endotoxin -- a review of its biosynthesis, function, and placement in the lipopolysaccharide core. Can J Microbiol 59:645-55 (2013) doi:10.1139/cjm-2013-0490
